Pathway figure: Homeodomain interacting protein kinase (Hipk) SUMOylation may down-regulate c-Jun N-terminal kinase (JNK) signaling
Paper: SUMOylation in Drosophila Development. Matthew Smith, et al. Biomolecules. 2012 Sep;2(3):331-349. PMC4030835, F3
Automatic matches of the figure's words to Homo sapiens gene names (unchecked): MAPK10, MAPK9, MAPK8

Caption: Homeodomain interacting protein kinase (Hipk) SUMOylation may down-regulate c-Jun N-terminal kinase (JNK) signaling. Phosphorylation of JNK in the cytoplasm by Hipk may stimulate JNK pathway activity. SUMOylation of Hipk may interfere with JNK signaling by sequestering Hipk in the nucleus.
